Text mining of the figure suggests these Homo sapiens genes: NAA10, APP, AAAS, AAA1, TRA-TGC7-1, CISH, PSMA1, PSMA2, PSMA3, PSMA4, PSMA5, PSMA6, PSMA7, PSMA8, PSMB1, PSMB10, PSMB2, PSMB3, PSMB4, PSMB5, PSMB6, PSMB7, PSMB8, PSMB9, PSMC1, PSMC2, PSMC3, PSMC4, PSMC5, PSMC6, PSMD1, PSMD10, PSMD11, PSMD12, PSMD13, PSMD14, PSMD2, PSMD3, PSMD4, PSMD5, PSMD6, PSMD7, PSMD8, PSMD9, PSME1, PSME2, PSME3, PSMF1, SEM1, USP5

Caption: Model of GPCR regulation by glycosylation. GPCRs are extensively modified with N-glycosylation and O-glycosylation during biosynthesis and transport through the ER-Golgi en route to the plasma membrane. Glycosylation-deficient or misfolded GPCRs undergo ER-associated proteasomal degradation pathway. Glycosylation controls GPCR folding and maturation in the biosynthetic pathway, transport to the cell surface, signaling, ligand affinity, N-terminal cleavage, receptor dimerization, and internalization. Importantly, glycosylation controls GPCR biased signaling through direct modulation of the GPCR or in some cases the GPCR ligand. Glycosylation also regulates metalloprotease-mediated N-terminal cleavage of GPCR to influence biased signaling and modulates ligand-binding affinity by providing a larger and potentially more flexible binding surface of the GPCR. Dimerization of certain GPCRs is also positively modulated by glycosylation.
Paper: Post-Translational Modifications of G Protein–Coupled Receptors Control Cellular Signaling Dynamics in Space and Time. Anand Patwardhan, et al. Pharmacol Rev. 2021 Jan;73(1):120-151. PMC7736832, F7
Pathway figure: Post-Translational Modifications of G Protein–Coupled Receptors Control Cellular Signaling Dynamics in Space and Time
